Organism: Bacillus halodurans C-125
Source: RegPrecise 3
Regulator type: RNA regulatory element
Size: 3 genes in 1 operons
Method: comparative genomics reconstruction; positions are relative to the first gene's start codon

Regulated operons:
- infC-rpmI-rplT. Element: TCAAAGCAAGAAGGA... at -156 (score 74.5). Genes: infC (BH3140): Translation initiation factor 3; rpmI (BH3139): LSU ribosomal protein L35p; rplT (BH3138): LSU ribosomal protein L20p.

Regulon: L20_leader regulon
Biological process: Ribosome biogenesis
Regulator family: RF00558
Regulog: L20_leader - Bacillales
